BioModels MODEL1805140003: Parmar2019 - Iron Mouse PV3

Organism: Mus musculus
Publication: PMID 30608934
Annotated as: GO:0055072

Iron Mouse PV3
"A computational model to understand mouse iron physiology and diseases"
By Jignesh Parmar and Pedro Mendes
Base model
This is a dynamic model of iron distribution in mice, covering seven compartments: plasma, bone marrow, red blood cells (RBC), spleen, duodenum, liver, and the rest of the body . This is mostly a physiological model with regulation by hepcidin and erythropoietin, including only a minimal amount of molecular details.
This version of the model does not include the radioactive-labelled tracer iron species that were used for parameter estimation (that is included in a separate file). This model has all parameter values already set to the best estimates obtained with the model with radioactive tracer. This model is useful to study the steady state properties of the system and as a basis for various types of simulation.
Model validation was carried out with other model files that were derived from this one and where certain parameters were altered or new interventions added.

Compartments: Duodenum (size 3.84615e-05) FMA:7206; RBC (size 0.00079) FMA:263005; Spleen (size 6.73077e-05) FMA:7196; Liver (size 0.0011619) FMA:7197; Plasma (size 0.0013) FMA:62970; RestOfBody (size 0.0196948); BoneMarrow (size 0.000214286) FMA:9608

Species
- FeDuo: in Duodenum; initial 0.0100222; CHEBI:24875
- FeRBC: in RBC; initial 0.023; CHEBI:24875
- FeSpleen: in Spleen; initial 0.00226838; CHEBI:24875
- FeLiver: in Liver; initial 0.0013; CHEBI:24875
- Tf: in Plasma; initial 1.16103e-05; UniProt Q921I1 Tf
- Hepcidin: in Plasma; initial 2.30092e-08; UniProt Q9EQ21 Hamp; GO:0097690
- Fe2Tf: in Plasma; initial 1.89625e-05; CHEBI:29034; UniProt Q921I1 Tf
- Fe1Tf: in Plasma; initial 8.12714e-06; CHEBI:29034; UniProt Q921I1 Tf
- NTBI: in Plasma; initial 4e-08; CHEBI:24875
- EPO: in Plasma; initial 2.4267e-12; UniProt P07321 Epo
- FeRest: in RestOfBody; initial 0.00040176; CHEBI:24875
- FeOutside: in RestOfBody; initial 0; fixed; CHEBI:24875
- FeBM: in BoneMarrow; initial 0.00208051; CHEBI:24875

Reactions
1. Diet: (nothing) => FeDuo
   rate = Duodenum * Constant_flux__irreversible(vDiet)
2. HepcidinSynthesis: (nothing) => Hepcidin
   modifier: EPO (lowers the rate)
   rate = Plasma * Linear_activator_and_hyperbolic_inhibitor(ksHepcidin, FeTftotal, KEPOHepcidin, hEPOHepcidin, EPO)
   GO:0036017, GO:0030072
3. HepcidinDecay: Hepcidin => (nothing)
   rate = Plasma * kdHepcidin * Hepcidin
   GO:0030163
4. Duo_NTBI: FeDuo => NTBI
   modifier: Hepcidin (lowers the rate)
   rate = MM_w__competitive_and_noncompetitive_inhibition_2(vDuoNTBI, Duodenum, FeDuo, KmFeFPN, Hepcidin, KiHepcidinFPN)
   GO:1903414, GO:1903988
5. Fe2Tf_BM: Fe2Tf => 2 FeBM + Tf
   modifier: EPO (raises the rate)
   rate = Mass_action_transport_with_linear_activator(kInBM, EPO, Fe2Tf, Plasma)
   GO:0033572, GO:0097286, GO:0036017
6. RBC_Spleen: FeRBC => FeSpleen
   rate = Mass_action__dif_compartments__explicit_volume(kRBCSpleen, RBC, FeRBC)
   GO:0006909
7. Spleen_NTBI: FeSpleen => NTBI
   modifier: Hepcidin (lowers the rate)
   rate = MM_w__competitive_and_noncompetitive_inhibition_2(vSpleenNTBI, Spleen, FeSpleen, KmFeFPN, Hepcidin, KiHepcidinFPN)
   GO:1903988, GO:1903414
8. Liver_NTBI: FeLiver => NTBI
   modifier: Hepcidin (lowers the rate)
   rate = MM_w__competitive_and_noncompetitive_inhibition_2(vLiverNTBI, Liver, FeLiver, KmFeFPN, Hepcidin, KiHepcidinFPN)
   GO:1903988, GO:1903414
9. NTBI_Fe1Tf: NTBI + Tf => Fe1Tf
   rate = Plasma * kNTBI_Fe1Tf * NTBI * Tf
10. DuoLoss: FeDuo => FeOutside
   rate = Mass_action__dif_compartments__explicit_volume(kDuoLoss, Duodenum, FeDuo)
11. Fe2Tf_Liver: Fe2Tf => 2 FeLiver + Tf
   rate = Mass_action__dif_compartments__explicit_volume(kInLiver, Plasma, Fe2Tf)
   GO:0097286, GO:0033572
12. Fe2Tf_Rest: Fe2Tf => 2 FeRest + Tf
   rate = Mass_action__dif_compartments__explicit_volume(kInRest, Plasma, Fe2Tf)
   GO:0033572, GO:0097286
13. Fe2Tf_Duo: Fe2Tf => 2 FeDuo + Tf
   rate = Mass_action__dif_compartments__explicit_volume(kInDuo, Plasma, Fe2Tf)
   GO:0033572, GO:0097286
14. Rest_NTBI: FeRest => NTBI
   modifier: Hepcidin (lowers the rate)
   rate = MM_w__competitive_and_noncompetitive_inhibition_2(vRestNTBI, RestOfBody, FeRest, KmFeFPN, Hepcidin, KiHepcidinFPN)
   GO:1903414, GO:1903988
15. Fe1Tf_Fe2Tf: Fe1Tf + NTBI => Fe2Tf
   rate = Plasma * kFe1Tf_Fe2Tf * Fe1Tf * NTBI
16. Fe1Tf_Liver: Fe1Tf => FeLiver + Tf
   rate = Mass_action__dif_compartments__explicit_volume(kInLiver, Plasma, Fe1Tf)
   GO:0097286, GO:0033572
17. Fe1Tf_BM: Fe1Tf => FeBM + Tf
   modifier: EPO (raises the rate)
   rate = Mass_action_transport_with_linear_activator(kInBM, EPO, Fe1Tf, Plasma)
   GO:0097286, GO:0033572, GO:0036017
18. Fe1Tf_Rest: Fe1Tf => FeRest + Tf
   rate = Mass_action__dif_compartments__explicit_volume(kInRest, Plasma, Fe1Tf)
   GO:0097286, GO:0033572
19. Fe1Tf_Duo: Fe1Tf => FeDuo + Tf
   rate = Mass_action__dif_compartments__explicit_volume(kInDuo, Plasma, Fe1Tf)
   GO:0033572, GO:0097286
20. BM_RBC: FeBM => FeRBC
   modifier: EPO (raises the rate)
   rate = Mass_action_transport_with_linear_activator(kInRBC, EPO, FeBM, BoneMarrow)
   GO:0043249, GO:0036017
21. BM_Spleen: FeBM => FeSpleen
   rate = Mass_action__dif_compartments__explicit_volume(kBMSpleen, BoneMarrow, FeBM)
22. NTBI_Liver: NTBI => FeLiver
   rate = Uptake_with_substrate_activation_and_competing_substrate_2(vNTBILiver, Plasma, NTBI, KmNTBI, KaNTBI)
   GO:0097286, UniProt Q75N73 Slc39a14
23. EPO synthesis: (nothing) => EPO
   modifier: FeRBC (lowers the rate)
   rate = Plasma * Basal_flux_with_Hill_type_inhibition(vEPO, KiEPORBC, hEPO, FeRBC)
   GO:0030072
24. EPO degradation: EPO => (nothing)
   rate = Plasma * kdEPO * EPO
   GO:0030163
25. RestLoss: FeRest => FeOutside
   rate = RestOfBody * kRestLoss * FeRest
26. Tf_degradation: Tf => (nothing)
   rate = Plasma * kdTf * Tf
   GO:0030163
27. Tf_synthesis: (nothing) => Tf
   rate = Plasma * Constant_flux__irreversible(vTf)
   GO:0009306
28. Fe2Tf_degradation: Fe2Tf => 2 NTBI
   rate = Plasma * kdTf * Fe2Tf
   GO:0030163
29. Fe1Tf_degradation: Fe1Tf => NTBI
   rate = Plasma * kdTf * Fe1Tf
   GO:0030163

Rules and equations
- TfSaturation = 100 * (2 * Fe2Tf * quantity_to_number_factor * Plasma + Fe1Tf * quantity_to_number_factor * Plasma) / (2 * (Tf * quantity_to_number_factor * Plasma + Fe2Tf * quantity_to_number_factor * Plasma + Fe1Tf * quantity_to_number_factor * Plasma))
- Total_Fe = FeDuo * quantity_to_number_factor * Duodenum + FeLiver * quantity_to_number_factor * Liver + FeSpleen * quantity_to_number_factor * Spleen + FeRBC * quantity_to_number_factor * RBC + FeRest * quantity_to_number_factor * RestOfBody + 2 * Fe2Tf * quantity_to_number_factor * Plasma + Fe1Tf * quantity_to_number_factor * Plasma + NTBI * quantity_to_number_factor * Plasma + FeBM * quantity_to_number_factor * BoneMarrow
- Total_Fe_concentration = (FeDuo * quantity_to_number_factor * Duodenum + FeLiver * quantity_to_number_factor * Liver + FeSpleen * quantity_to_number_factor * Spleen + FeRBC * quantity_to_number_factor * RBC + FeRest * quantity_to_number_factor * RestOfBody + 2 * Fe2Tf * quantity_to_number_factor * Plasma + Fe1Tf * quantity_to_number_factor * Plasma + NTBI * quantity_to_number_factor * Plasma + FeBM * quantity_to_number_factor * BoneMarrow) / (6.02214e+23 * (Duodenum + Liver + Plasma + RBC + RestOfBody + Spleen))
- FePlasma = 2 * Fe2Tf * quantity_to_number_factor * Plasma + Fe1Tf * quantity_to_number_factor * Plasma + NTBI * quantity_to_number_factor * Plasma
- Total_Fe__g = Total_Fe * 55.845 / 6.02214e+23
- Total_Tf = Tf * quantity_to_number_factor * Plasma + Fe1Tf * quantity_to_number_factor * Plasma + Fe2Tf * quantity_to_number_factor * Plasma
- Total_Tf_conc = Total_Tf / (6.02214e+23 * Plasma)
- Total_Tf_mg_ml = Total_Tf_conc * 76000
- FePlasma_conc = FePlasma / (Plasma * 6.02214e+23)
- FeTftotal = 2 * Fe2Tf + Fe1Tf
- vDiet = ModelValue_29 * ModelValue_24
- rel__EPO_ = EPO / Metabolite_9
- rel__FeBM_ = FeBM / Metabolite_12
- rel__FeDuo_ = FeDuo / Metabolite_0
- rel__FeLiver_ = FeLiver / Metabolite_3
- rel__FeRBC_ = FeRBC / Metabolite_1
- rel__FeRest_ = FeRest / Metabolite_10
- rel__FeSpleen_ = FeSpleen / Metabolite_2
- rel__Hepcidin_ = Hepcidin / Metabolite_5
- rel__NTBI_ = NTBI / Metabolite_8
- rel__FeTotal_ = Total_Fe / ModelValue_15

Functions
- Constant_flux__irreversible(v) = v
- Mass_action__dif_compartments__explicit_volume(k, Volume_S, Substrate) = k * Substrate * Volume_S
- Mass_action_transport_with_linear_activator(k, Activator, S, Volume_S) = k * Activator * S * Volume_S
- Linear_activator_and_hyperbolic_inhibitor(ks, M1, Ki, h, M2) = ks * M1 * Ki^h / (Ki^h + M2^h)
- MM_w__competitive_and_noncompetitive_inhibition_2(v, volume, substrate, Km, noncompet_inhib, Ki) = v * volume * substrate / ((Km + substrate) * (1 + noncompet_inhib / Ki))
- Uptake_with_substrate_activation_and_competing_substrate_2(Vmax, Volume_S, S1, Km, Ka) = Vmax * Volume_S * S1 / (Km + S1) * S1 / (Ka + S1)
- Basal_flux_with_Hill_type_inhibition(V, Ki, h, M1) = V * Ki^h / (Ki^h + M1^h)

Parameters
kNTBI_Fe1Tf = 1.004e+09; kInDuo = 0.0405971; kInLiver = 2.11666; kInRBC = 5.03844e+11; kInRest = 4.78121; KmFeFPN = 0.112511; KiHepcidinFPN = 6.3e-09; kFe1Tf_Fe2Tf = 1.004e+09; vDuoNTBI = 0.200907; vLiverNTBI = 0.0444795; vSpleenNTBI = 2.06738; vRestNTBI = 0.0101453
kDuoLoss = 6.80738e-05; kRBCSpleen = 0.03; kInBM = 4.06878e+12; kBMSpleen = 0.103218; vDiet_basal = 0.00346965; KaNTBI = 0.000255016; KmNTBI = 0.000679291; vNTBILiver = 14.1511; fDiet = 1; ksHepcidin = 0.000398766; vEPO = 2.62675e-09; kdEPO = 4.8
hEPO = 6.5; KiEPORBC = 0.01; KEPOHepcidin = 5e-12; hEPOHepcidin = 4; hNTBI = 1; kRestLoss = 0.016862; vTf = 1.548e-05; kdTf = 0.4; kdHepcidin = 0.75616; quantity_to_number_factor (quantity to number factor) = 6.02214e+23; Metabolite_12 (Initial for FeBM) = 0.00208051; Metabolite_0 (Initial for FeDuo) = 0.0100222
Metabolite_3 (Initial for FeLiver) = 0.0013; Metabolite_9 (Initial for EPO) = 2.4267e-12; Metabolite_5 (Initial for Hepcidin) = 2.30092e-08; Metabolite_8 (Initial for NTBI) = 4e-08; Metabolite_1 (Initial for FeRBC) = 0.023; Metabolite_10 (Initial for FeRest) = 0.00040176; Metabolite_2 (Initial for FeSpleen) = 0.00226838; ModelValue_15 (Initial for Total_Fe) = 1.72456e+19; ModelValue_29 (Initial for fDiet) = 1; ModelValue_24 (Initial for vDiet_basal) = 0.00346965

Initial assignments
- Metabolite_12 = FeBM
- Metabolite_0 = FeDuo
- Metabolite_3 = FeLiver
- Metabolite_9 = EPO
- Metabolite_5 = Hepcidin
- Metabolite_8 = NTBI
- Metabolite_1 = FeRBC
- Metabolite_10 = FeRest
- Metabolite_2 = FeSpleen
- ModelValue_15 = Total_Fe
- ModelValue_29 = fDiet
- ModelValue_24 = vDiet_basal